MNXR167436: reaction in the MetaNetX namespace

Reaction: (9Z)-octadecenoyl-CoA (MNXM1364155) + (9Z)-octadecen-1-ol (MNXM738531) = 1-O-(9Z)-octadecenyl (9Z)-octadecenoate (MNXM65480) + CoA (MNXM727276)
Mass and charge balanced.

The same reaction in each source database:
- Rhea 38239: (9Z)-octadecen-1-ol + (9Z)-octadecenoyl-CoA = 1-O-(9Z)-octadecenyl (9Z)-octadecenoate + CoA
